EC 2.4.1.11: glycogen(starch) synthase (BRENDA) (part 3 of 5)

Ki:
- 0.017 mM for UTP; Homo sapiens [Solling 1979]
- 0.043 mM for UMP; Homo sapiens [Solling 1979]
- 120 mM for D-glucose-1-phosphate (80°C, pH 5.0); Pyrococcus furiosus [Zea 2005]
- 17 mM for UDP-galactose (80°C, pH 5.0); Pyrococcus furiosus [Zea 2005]
- 18 mM for UDP-glucose; Pyrococcus furiosus [Zea 2003]
- 20 mM for phosphate; Dictyostelium discoideum [Williamson 1996]
- 22 mM for ADP-glucose; Pyrococcus furiosus [Zea 2003]
- 290 mM for D-glucose (80°C, pH 5.0); Pyrococcus furiosus [Zea 2005]
- 3.7 mM for AMP (80°C, pH 5.0); Pyrococcus furiosus [Zea 2005]
- 5.4 mM for ADP (80°C, pH 5.0); Pyrococcus furiosus [Zea 2005]
- 5.4 mM for UDP (80°C, pH 5.0); Pyrococcus furiosus [Zea 2005]
- 580 mM for adenine (80°C, pH 5.0); Pyrococcus furiosus [Zea 2005]
- 6.5 mM for UMP (80°C, pH 5.0); Pyrococcus furiosus [Zea 2005]
- 90 mM for uridine (80°C, pH 5.0); Pyrococcus furiosus [Zea 2005]

KM:
- dependence on glucose 6-phosphate concentration; Homo sapiens, Rattus norvegicus [Westphal 1992, Huang 1976, Haverstick 1980]
- dependent on enzyme form and pH; Bos taurus [Thomas 1973]
- glycogen: 3.5 mg/ml; Phymatotrichopsis omnivora [Sangan 1991]
- overview; Rattus norvegicus, Saccharomyces cerevisiae, Oryctolagus cuniculus [Leloir 1962]
- regulation by phosphorylation; Rattus norvegicus, Oryctolagus cuniculus, Bos taurus, Hymenolepis diminuta [Brown 1986, Rasmussen 1985, Mied 1979]
- values for phosphorylated enzyme forms; Bos taurus [Mitchell 1981]
- 0.0005 mM for UDP-glucose (presence of glucose 6-phosphate); Oryctolagus cuniculus [Pitcher 1988]
- 0.0015 mM for UDP-glucose (absence of glucose 6-phosphate); Oryctolagus cuniculus [Pitcher 1988]
- 0.021 mM for UDP-glucose; Homo sapiens [Moses 1972]
- 0.021 mM for UDP-glucose (alpha state); Homo sapiens [Solling 1979]
- 0.033 mM for UDP-glucose (synthase I, 25°C, presence of glucose 6-phosphate); Sus scrofa [Passonneau 1975]
- 0.05 mM for UDP-glucose (with Na2SO4, form I); Oryctolagus cuniculus [Schlender 1973]
- 0.056 mM for UDP-glucose (at pH 7.8, temperature not specified in the publication); Trichomonas vaginalis [Wilson 2017]
- 0.081 mM for UDP-glucose (under physiological conditions); Homo sapiens [Solling 1979]
- 0.082 mM for UDP-glucose (synthase I, 37°C, presence of glucose 6-phosphate); Sus scrofa [Passonneau 1975]
- 0.11 mM for UDP-glucose (without Na2SO4, form I); Oryctolagus cuniculus [Schlender 1973]
- 0.113 mM for UDP-glucose (synthase I, 25°C, absence of glucose 6-phosphate); Sus scrofa [Passonneau 1975]
- 0.26-0.34 mM for UDP-glucose (without glucose-6-phosphate); Bos taurus [Nakai 1975]
- 0.27 mM for UDP-glucose (with Na2SO4, form II); Oryctolagus cuniculus [Schlender 1973]
- 0.31-0.32 mM for UDP-glucose (UDP-glucose, synthase D); Mytilus edulis [Cook 1978]
- 0.31-0.32 mM for UDP-glucose (value independent of glucose 6-phosphate concentration); Ascaris suum [Hannigan 1985]
- 0.33-0.34 mM for UDP-glucose (with glucose-6-phosphate); Bos taurus [Nakai 1975]
- 0.4-1.1 mM for UDP-glucose (value dependent on glucose 6-phosphate); Saccharomyces cerevisiae [Huang 1974]
- 0.415-0.416 mM for UDP-glucose (synthase D, value independent of presence of glucose 6-phosphate); Sus scrofa [Passonneau 1975]
- 0.508 mM for UDP-glucose (synthase I, 37°C, absence of glucose 6-phosphate); Sus scrofa [Passonneau 1975]
- 0.57-1.25 mM for UDP-glucose (value dependent on the presence of glucose 6-phosphate); Homo sapiens [Huang 1976]
- 0.72 mM for UDP-glucose (without Na2SO4, form II); Oryctolagus cuniculus [Schlender 1973]
- 0.87 mM for UDP-glucose; Calyptocephallela gayi [Wilson 2007]
- 0.9 mM for UDP-glucose; Bos taurus [Mitchell 1981]
- 1.4 mM for UDP-glucose; Pelophylax ridibundus [Baez 2003]
- 10 mM for amylopectin (low-mobility isoform); Crypthecodinium cohnii [Deschamps 2008]
- 10.7 mM for UDP-glucose (high-mobility isoform); Crypthecodinium cohnii [Deschamps 2008]
- 11.5 mM for ADP-glucose (high-mobility isoform); Crypthecodinium cohnii [Deschamps 2008]
- 15 mM for UDP-glucose (pH 7.5, 35°C); Cyanophora paradoxa [Plancke 2008]
- 2 mM for amylopectin (high-mobility isoform); Crypthecodinium cohnii [Deschamps 2008]
- 2.4 mM for glycogen (low-mobility isoform); Crypthecodinium cohnii [Deschamps 2008]
- 2.4 mM for UDP-glucose; Dictyostelium discoideum [Williamson 1996]
- 2.8 mM for UDP-glucose (synthase I); Mytilus edulis [Cook 1978]
- 21.3 mM for UDP-glucose (low-mobility isoform); Crypthecodinium cohnii [Deschamps 2008]
- 3.9 mM for GDP-glucose (80°C, pH 5.0); Pyrococcus furiosus [Zea 2005]
- 4 mM for dTDP-glucose (80°C, pH 5.0); Pyrococcus furiosus [Zea 2005]
- 4.1 mM for ADP-glucose (80°C, pH 5.0); Pyrococcus furiosus [Zea 2005]
- 4.1 mM for UDP-glucose; Pyrococcus furiosus [Zea 2003]
- 4.1 mM for UDP-glucose (80°C, pH 5.0); Pyrococcus furiosus [Zea 2005]
- 4.3 mM for ADP-glucose; Pyrococcus furiosus [Zea 2003]
- 4.6 mM for glycogen (high-mobility isoform); Crypthecodinium cohnii [Deschamps 2008]
- 46.9 mM for ADP-glucose (low-mobility isoform); Crypthecodinium cohnii [Deschamps 2008]
- 8 mM for ADP-glucose (pH 7.5, 35°C); Cyanophora paradoxa [Plancke 2008]

Specific activity:
- assay based on ESI-mass spectrometry enables detection of submicromolar quantities of substrate, thus requiring even lower concentrations of protein and is amenable to high throughput screening methods; Pyrococcus furiosus [Zea 2003]
- assay method; Rattus norvegicus [Thomas 1968]
- measurement of glycogen synthase activity in crude extracts by capillary electrophoresis; Calyptocephallela gayi [Wilson 2007]
- 11.3 µmol/min/mg (synthase I); Oryctolagus cuniculus [Camici 1984]
- 14.13 µmol/min/mg; Homo sapiens [Huang 1976]
- 1514 µmol/min/mg; Phymatotrichopsis omnivora [Sangan 1991]
- 18.6 µmol/min/mg; Oryctolagus cuniculus [Nimmo 1976]
- 2.5 µmol/min/mg (at pH 7.8, temperature not specified in the publication); Trichomonas vaginalis [Wilson 2017]
- 21 µmol/min/mg (synthase D); Bos taurus [Rasmussen 1985]
- 21 µmol/min/mg (synthase I); Homo sapiens [Solling 1977]
- 21-25 µmol/min/mg (synthase I); Bos taurus [Dickey-Dunkirk 1985]
- 22 µmol/min/mg (presence of 20 mM glucose 6-phosphate); Rattus norvegicus [McVerry 1974]
- 22.85 µmol/min/mg; Saccharomyces cerevisiae [Peng 1990]
- 25 µmol/min/mg; Oryctolagus cuniculus [Killilea 1976]
- 26 µmol/min/mg; Oncorhynchus mykiss [Lin 1972]
- 3 µmol/min/mg (synthase D); Oryctolagus cuniculus [Camici 1984]
- 30-35 µmol/min/mg (synthase D); Bos taurus [Dickey-Dunkirk 1985]
- 4.3 µmol/min/mg; Ascaris suum [Hannigan 1985]
- 4.7 µmol/min/mg; Bos taurus [Thomas 1973]
- 4.96 µmol/min/mg; Rattus norvegicus [Haverstick 1980]
- 40 µmol/min/mg; Homo sapiens, Rattus norvegicus [Westphal 1992]
- 5.2 µmol/min/mg; Oryctolagus cuniculus [Schlender 1973]
- 6.884 µmol/min/mg; Neurospora crassa [Takahara 1978]
- 63 µmol/min/mg; Bos taurus [Dickey-Dunkirk 1985]
- 9.83 µmol/min/mg (synthase I); Bos taurus [Rasmussen 1985]
- 90.5 µmol/min/mg; Saccharomyces cerevisiae [Huang 1974]

Function:
- in the basal activity state and D-glucose 6-phosphate activated state, the enzyme is assembled into an unusual tetramer by an insertion unique to the eukaryotic enzymes, and this subunit interface is rearranged by the binding of D-glucose 6-phosphate, which frees the active site cleft and facilitates catalysis. Structure function in enzyme regulation, overview; Saccharomyces cerevisiae [Baskaran 2010]
- evolution (glycogen synthase homologues in bacteria and archaea lack regulation, while the eukaryotic enzymes are inhibited by protein kinase mediated phosphorylation and activated by protein phosphatases and D-glucose 6-phosphate binding); Saccharomyces cerevisiae [Baskaran 2010]
- metabolism (glycogen synthase intrinsic activity is strongly dependent on glycogen levels. Regulation involves associated dephosphorylation at sites 2 + 2a, 3a, and 3a + 3b. There exist several glycogen metabolism regulatory mechanisms based on glycogen synthase intracellular compartmentalization. After exhausting exercise, epinephrine-induced protein kinase A activation leads to glycogen synthase site 1b phosphorylation targeting the enzyme to intramyofibrillar glycogen particles, which are preferentially used during muscle contraction. When phosphorylated at sites 2 + 2a, glycogen synthase is preferentially associated with subsarcolemmal and intermyofibrillar glycogen particles. After overnight low muscle glycogen level and/or in response to exhausting exercise-induced glycogenolysis, glycogen synthase is associated with spherical structures at the I-band of sarcomeres); Homo sapiens [Prats 2009]
- metabolism (in healthy subjects, adrenaline infusion increases blood glucose concentration by approximately 50%, but a hyperinsulinemic clamp normalizes blood glucose within 30 minutes. Insulin increases glycogen synthase fractional activity and decreases glycogen synthase Ser641 and Ser645,649,653,657 phosphorylation. In the presence of adrenaline, insulin does neither activate glycogen synthase nor dephosphorylate glycogen synthase Ser641. glycogen synthase Ser7 phosphorylation is not influenced by adrenaline. Adrenaline increases plasma lactate concentration, and muscle glycogen content is reduced in skeletal muscle the day after adrenaline infusion); Homo sapiens [Jensen 2011]
- metabolism (synthesis and degradation of trehalose and glycogen in insects involving glycogen synthase, overview); Spodoptera exigua [Tang 2012]
- physiological function (a mutant strain defective in adenylyl cyclase activity accumulates, during vegetative growth, glycogen levels much higher than the wild type strain. The gsn transcript is not increased in this strain but the GSN protein is less phosphorylated in vitro, and therefore more active); Neurospora crassa [Freitas 2010]
- physiological function (glycogen synthase catalyzes the key step of glycogen synthesis and plays an important role in glycogen metabolism in liver and muscle, phosphorylation sites regulate the activity of the enzyme); Sus scrofa [Wang 2012]
- physiological function (glycogen synthase catalyzes the key step of glycogen synthesis and plays an important role in glycogen metabolism in liver and muscle, phosphorylation sites regulate the activity of the enzyme. Transcriptional regulation of GYS1 during myogenic differentiation in porcine satellite cells, overview. Effect of insulin is primarily mediated via posttranscriptional control the porcine glycogen synthase. Insulin promotes dephosphorylation of glycogen synthase in differentiated porcine satellite cells); Sus scrofa [Wang 2012]
- physiological function (the enzyme is important for maintaining normal physiological functions such as growth and reproduction); Eriocheir sinensis [Li 2017]

Expression:
- insulin does not significantly affect the transcription of GYS1; Sus scrofa [Wang 2012]
- down-regulated (enzyme expression and activity decline during moulting); Eriocheir sinensis [Li 2017]
- down-regulated (heat-shock down-regulates gsn gene transcription in wild-type as well as in mutants deficient in adenylyl cyclase activity and a temperature-sensitive mutant defective in the regulatory subunit of protein kinase A); Neurospora crassa [Freitas 2010]
- down-regulated (under starvation conditions, glycogen synthase transcript expression rapidly decreases with increasing starvation time); Spodoptera exigua [Tang 2012]
- up-regulated (expression level of GYS1 is upregulated from proliferation to differentiation in the porcine satellite cells); Sus scrofa [Wang 2012]

Localisation:
- existence of several glycogen metabolism regulatory mechanisms based on glycogen synthase intracellular compartmentalization. After exhausting exercise, epinephrine-induced protein kinase A activation leads to glycogen synthase site 1b phosphorylation targeting the enzyme to intramyofibrillar glycogen particles, which are preferentially used during muscle contraction. When phosphorylated at sites 2 + 2a, GS is preferentially associated with subsarcolemmal and intermyofibrillar glycogen particles. After overnight low muscle glycogen level and/or in response to exhausting exercise-induced glycogenolysis, glycogen synthase is associated with spherical structures at the I-band of sarcomeres; Homo sapiens [Prats 2009]
- initial localization of glycogen synthase in a soluble pool plays an important role in glycogen synthesis, and that its sequestration in an insulin-resistant insoluble pool may explain in part the reduced glycogen synthesis caused by lipid oversupply; Rattus norvegicus [Taylor 2006]
- neither glycogen synthase activity nor glycogen synthase protein are present in the cytosolic fraction of subfractionated skeletal muscle obtained after an overnight fast or after 90 min of insulin infusion during a hyperinsulinemic euglycemic clamp in healthy or in insulin-resistant monkeys. Glycogen synthase activity, glycogen synthase protein, and glycogen are present in all other fractions. In vivo insulin regulation of skeletal muscle glycogen synthase activity does not involve changes in the subcellular localization of glycogen synthase. One mechanism by which peroxisome proliferator-activated receptor-alpha agonist treatment improves whole body insulin sensitivity is by increasing skeletal muscle GS total activity; Macaca mulatta [Ortmeyer 2005]
- the enzyme contains no signal peptide, putative cleavage sites, and transmembrane domain; Spodoptera exigua [Tang 2012]
- microsome (liver); Rattus norvegicus, Oryctolagus cuniculus [Leloir 1962]
- particle-bound (liver); Rattus norvegicus, Oryctolagus cuniculus [Leloir 1962]
- sarcoplasmic reticulum (longitudinal sarcoplasmic reticulum membrane membrane); Oryctolagus cuniculus [Sacchetto 2007]
- soluble; Saccharomyces cerevisiae, Ascaris suum [Leloir 1962, Hannigan 1985]
- soluble (muscle); Rattus norvegicus, Oryctolagus cuniculus [Leloir 1962]

Source tissue:
- tissue distribution in tissues from the developmental stages from the first-instar larvae to fifth-instar to pupae and expression pattern, overview; Spodoptera exigua [Tang 2012]
- tissue expression pattern of GYS1, GYS1 is upregulated during porcine myogenic cell differentiation; Sus scrofa [Wang 2012]
- tissue expression pattern of GYS2; Sus scrofa [Wang 2012]
- 3T3-L1 cell (synthetic peroxisome proliferator-activated receptor beta/delta, and gamma agonists markedly up-regulate Gys-2 mRNA and protein expression in mouse 3T3-L1 adipocytes); Mus musculus [Mandard 2007]
- adductor magnus; Oryctolagus cuniculus [Sacchetto 2007]
- adipocyte (3T3-L1); Mus musculus [Jensen 2000, Parker 2003]
- adipose tissue; Mus musculus, Macaca mulatta [Parker 2004, Ortmeyer 2005]
- adipose tissue (expression of Gys-2 is significantly reduced in adipose tissue of peroxisome proliferator-activated receptor alpha-/-, peroxisome proliferator-activated receptor beta/delta-/- and peroxisome proliferator-activated receptor gamma+/- mice); Mus musculus [Mandard 2007]
- adipose tissue (subcutaneous, GYS1); Sus scrofa [Wang 2012]
- adipose tissue (subcutaneous, expression of GYS2); Sus scrofa [Wang 2012]
- brain; Rattus norvegicus, Sus scrofa, Eriocheir sinensis [Leloir 1962, Passonneau 1975, Li 2017]
- brain (GYS1); Sus scrofa [Wang 2012]
- brain (larval); Spodoptera exigua [Tang 2012]
- cardiac muscle (hypoxia activates glycogen synthase in fed rat myocardium through a combination of rapid glycogenolysis, elevated local glucose 6-phosphate content, and increased protein phosphatase 1 activity, and fasting attenuates this action independent of local glucose 6-phosphate content. Activation of glycogen synthase in myocardium induced by intermittent hypoxia is much lower in fasted than in fed rats); Rattus norvegicus [Wu 2007]
- epidermis (larval); Spodoptera exigua [Tang 2012]
- erythrocyte; Homo sapiens [Moses 1972]
- fat body (larval); Spodoptera exigua [Tang 2012]
- fibroblast; Rattus norvegicus [Crook 1995]
- FTO-2B cell; Rattus norvegicus [Ros 2009]
- gill; Eriocheir sinensis [Li 2017]
- gonad (strong expression, relative levels of Cg-GYS transcripts appear highest in October corresponding to glycogen storage and resting period); Crassostrea gigas [Bacca 2005]
- gut; Eriocheir sinensis [Li 2017]
- heart; Bos taurus, Eriocheir sinensis [Dickey-Dunkirk 1985, Mitchell 1981, Nakai 1975, Thomas 1973, Li 2017]
- heart (high expression level of GYS1); Sus scrofa [Wang 2012]
- Hep-G2 cell (5-aminoimidazole-4-carboxamide-1-beta-D-ribofuranoside positively regulates glycogen synthase activity and LDL receptor expression through Raf-1/MEK/p42/44MAPK/p90RSK/GSK-3 signaling cascade); Homo sapiens [Wang 2008]
- Hep-G2 cell (insulin receptor substrate (IRS) protein 1 knockdown reduces the glycogen synthase activity in parental HepG2 cells. It is upregulated in HepG2-CA-Akt/PKB cells); Homo sapiens [Varma 2008b]
- Hep-G2 cell (upon rapamycin treatment, the overexpression of constitutively active Akt-1 in Hep-G2 cells leads to an increase in the phosphorylation of Akt (Ser 473) and, an increase in the GS and PP-1 activities, in contrast to a decrease in Akt phosphorylation and GS and PP-1 activities in parental HepG2 cells); Homo sapiens [Varma 2008a]
- hepatocyte; Rattus norvegicus, Ovis aries [Lavoie 1999, Pugazhenthi 1995, Fernandez-Novell 2007, Fang 2007]
- hepatocyte (primary culture); Rattus norvegicus [Han 2004]
- hepatocyte (reduction in glucose production in primary hepatocytes by the overexpression of the mutant GYS2. The elevation of liver glycogen synthase activity in primary hepatocytes reduces glucose production by shunting gluconeogenic precursors into glycogen rather than by stimulating direct glucose incorporation into glycogen); Rattus norvegicus [Kadotani 2007]
- hepatopancreas (highest expression); Eriocheir sinensis [Li 2017]
- kidney (GYS1); Sus scrofa [Wang 2012]
- L-6 myoblast cell; Rattus norvegicus [Taylor 2006]
- labial gland (strong expression, relative levels of Cg-GYS transcripts appear highest in October corresponding to glycogen storage and resting period); Crassostrea gigas [Bacca 2005]
- leg muscle; Pelophylax ridibundus [Itarte 1978]
- leukocyte; Homo sapiens [Plesner 1976, Solling 1979, Solling 1977]
- liver; Rattus norvegicus, Saccharomyces cerevisiae, Oryctolagus cuniculus, Homo sapiens, Oncorhynchus mykiss, Macaca mulatta [Leloir 1962, Westphal 1992, Camici 1984, Killilea 1976, Huang 1974, Lin 1972, Thomas 1968, Nuttall 1993, Ortmeyer 1997, Pederson 2000, Haverstick 1980, Skurat 2006, Fang 2007, Ros 2009]
- liver (GYS1); Sus scrofa [Wang 2012]
- liver (high expression level of GYS2); Sus scrofa [Wang 2012]
- LN-229 cell (glycolytic glioma cells with active glycogen synthase are sensitive to phosphatase and tensin homolog (PTEN) and inhibitors of phosphatidylinositol-3 kinase and gluconeogenesis); Homo sapiens [Beckner 2005]
- lung (GYS1); Sus scrofa [Wang 2012]
- lung fibroblast; Cricetulus griseus [Higuita 2004]
- malpighian tubule (larval); Spodoptera exigua [Tang 2012]
- midgut (larval); Spodoptera exigua [Tang 2012]
- muscle; Oryctolagus cuniculus, Rattus norvegicus, Ascaris suum, Pelophylax ridibundus, Homo sapiens, Eriocheir sinensis [Pitcher 1988, Leloir 1962, Hannigan 1985, Brown 1986, Itarte 1978, Nimmo 1976, Schlender 1973, Cid 2000, Jiao 1999, Park 2000, Parker 2003, Christ-Roberts 2003, Skurat 2004, Prats 2009, Li 2017]
- muscle (basal glycogen synthase activity in muscle lacking rictor is increased to that of insulin-stimulated controls. A decrease in basal levels of phosphorylated glycogen synthase at a GSK-3/protein phosphatase 1 (glycogen-associated protein phosphatase 1)-regulated site in rictor knockout muscle is observed. This change in glycogen synthase phosphorylation is associated with an increase in the catalytic activity of glycogen-associated glycogen-associated protein phosphatase 1 but not increased GSK-3 inactivation); Mus musculus [Kumar 2008]
- muscle (contraction activates glycogen synthase in muscles from dexamethasone-treated rats); Rattus norvegicus [Ruzzin 2005]
- muscle (in low glycogen, basal and insulin-stimulated glycogen synthesis and glycogen synthase activation is higher and glycogen synthase phosphorylation (Ser645, Ser649, Ser653, Ser657) lower than in normal glycogen. Muscles with high glycogen show lower insulin-stimulated glycogen synthesis and glycogen synthase activation than normal glycogen despite similar dephosphorylation); Rattus norvegicus [Jensen 2006]
- muscle (of insulin-resistant, fat-fed rats and chow-fed controls, either maintained in the basal state or after a euglycaemichyperinsulinaemic clamp); Rattus norvegicus [Taylor 2006]

References:
[Pitcher 1988] Pitcher, J.; Smythe, C.; Cohen, P. Glycogenin is the priming glucosyltransferase required for the initiation of glycogen biogenesis in rabbit skeletal muscle (1988), Eur. J. Biochem., 176, 391-395.
[Leloir 1962] Leloir, L.F.; Cardini, C.E. UDPG-glycogen transglucosylase (1962), The Enzymes, 2nd Ed. (Boyer, P. D. , Lardy, H. , Myrbäck, K. , eds. ), 6, 317-326.
[Westphal 1992] Westphal, S.A.; Nuttall, F.Q. Comparative characterization of human and rat liver glycogen synthase (1992), Arch. Biochem. Biophys., 292, 479-486.
[Sangan 1991] Sangan, P.; Gunasekaran, M. Purification and properties of glycogen synthase from Phymatotrichum omnivorum (1991), Mycologia, 83, 669-673.
[Peng 1990] Peng, Z.Y.; Trumbly, R.J.; Reimann, E.M. Purification and characterization of glycogen synthase from a glycogen-deficient strain of Saccharomyces cerevisiae (1990), J. Biol. Chem., 265, 13871-13877.
[Hannigan 1985] Hannigan, L.L.; Donahue, M.J.; Masaracchia, R.A. Comparative purification and characterization of invertebrate muscle glycogen synthase from the porcine parasite Ascaris suum (1985), J. Biol. Chem., 260, 16099-16105.
[Dickey-Dunkirk 1985] Dickey-Dunkirk, S.; Killilea, S.D. Purification of bovine heart glycogen synthase (1985), Anal. Biochem., 146, 199-205.
[Camici 1984] Camici, M.; DePaoli-Roach, A.A.; Roach, P.J. Rabbit liver glycogen synthase. Purification and comparison of the properties of glucose-6-P-dependent and glucose-6-P-independent forms of the enzyme (1984), J. Biol. Chem., 259, 3429-3434.
[Mitchell 1981] Mitchell, J.W.; Thomas, J.A. Phosphorylation of bovine heart glycogen synthase by two protein kinases. Kinetic properties of phosphorylated forms of the enzyme (1981), J. Biol. Chem., 256, 6160-6169.
[Brown 1986] Brown, D.F.; Hegazy, M.; Reimann, E.M. Kinetic properties of glycogen synthase from skeletal muscle after phosphorylation by glycogen synthase kinase 4 (1986), Biochem. Biophys. Res. Commun., 134, 1129-1135.
[Rasmussen 1985] Rasmussen, L.H.; Pedersen, K.M.; Juhl, H. Purification and properties of glycogen synthase I from bovine polymorphonuclear leucocytes (1985), Biochimie, 67, 615-623.
[Mied 1979] Mied, P.A.; Bueding, E. Glycogen synthase Hymenolepis diminuta. I. Allosteric activation and inhibition (1979), J. Parasitol., 65, 14-24.
[Cook 1978] Cook, P.A.; Gabbot, P.A. Glycogen synthetase in the sea mussel Mytilus edulis L. I. Purification, interconversion and kinetic properties of the I and D forms (1978), Comp. Biochem. Physiol. B, 60, 419-421.
[Plesner 1976] Plesner, L.; Plesner, I.; Esmann, V. Purification and steady state kinetic mechanism of glycogen synthase-D from human polymorpho-nuclear leukocytes (1976), Mol. Cell. Biochem., 12, 45-61.
[Solling 1979] Solling, H. Studies on the allosteric properties of glycogen synthase I (1979), Eur. J. Biochem., 94, 231-242.
[Itarte 1978] Itarte, E.; Castineiras, M.J.; Guinovart, J.J.; Prerz, M.R. Interconversion and characterization of D and I forms of glycogen synthase from frog muscle (1978), Biochim. Biophys. Acta, 524, 305-315.
[Takahara 1978] Takahara, H.; Matsuda, K. Biosynthesis of glycogen in Neurospora crassa. Purification and properties of the UDPglucose:glycogen 4-alpha-glucosyltransferase (1978), Biochim. Biophys. Acta, 522, 363-374.
[Solling 1977] Solling, H.; Esmann, V. Purification and properties of glycogen synthase I from human leukocytes (1977), Eur. J. Biochem., 81, 119-128.
[Nimmo 1976] Nimmo, H.G.; Proud, C.G.; Cohen, P. The purification and properties of rabbit skeletal muscle glycogen synthase (1976), Eur. J. Biochem., 68, 21-30.
[Killilea 1976] Killilea, S.D.; Whelan, W.J. Purification and properties of rabbit-liver glycogen synthase (1976), Biochemistry, 15, 1349-1356.
[Huang 1976] Huang, K.P.; Robinson, J.C. Purification and properties of the glucose-6-phosphate-dependent form of human placental glycogen synthase (1976), Arch. Biochem. Biophys., 175, 583-589.
[Nakai 1975] Nakai, C.; Thomas, J.A. Effects of magnesium on the kinetic properties of bovine heart glycogen synthase D (1975), J. Biol. Chem., 250, 4081-4086.
[Passonneau 1975] Passonneau, J.V.; Schwartz, J.P.; Rottenberg, D.A. The partial purification and properties of pig brain glycogen synthase (1975), J. Biol. Chem., 250, 2287-2292.
[Huang 1974] Huang, K.P.; Cabib, E. Yeast glycogen synthetase in the glucose 6-phosphate-dependent form. I. Purification and properties (1974), J. Biol. Chem., 249, 3851-3857.
[McVerry 1974] McVerry, P.H.; Kim, K.H. Purification and kinetic mechanism of rat liver glycogen synthase (1974), Biochemistry, 13, 3505-3511.
[Thomas 1973] Thomas, J.A.; Larner, J. Purification and properties of glycogen synthase I from bovine heart: two kinetic forms (1973), Biochim. Biophys. Acta, 293, 62-72.
[Schlender 1973] Schlender, K.K.; Larner, J. Purification and properties of glycogen synthase I from skeletal muscle: two kinetic forms (1973), Biochim. Biophys. Acta, 293, 73-83.
[Moses 1972] Moses, S.W.; Bashan, N.; Gutman, A. Properties of glycogen synthetase in erythrocytes (1972), Eur. J. Biochem., 30, 205-210.
[Lin 1972] Lin, D.C.; Segal, H.L.; Massaro, E.J. Purification and properties of glycogen synthetase from trout liver (1972), Biochemistry, 11, 4466-4471.
[Thomas 1968] Thomas, J.A.; Schlender, K.K.; Larner, J.A. A rapid filter paper assay for UDPglucose-glycogen glucosyltransferase, including an improved biosynthesis of UDP-14C-glucose (1968), Anal. Biochem., 25, 486-499.
[Baez 2003] Baez, M.; Preller, A.; Ureta, T. Frog oocyte glycogen synthase: enzyme regulation under in vitro and in vivo conditions (2003), Arch. Biochem. Biophys., 413, 9-16.
[Cid 2000] Cid, E.; Gomis, R.R.; Geremia, R.A.; Guinovart, J.J.; Ferrer, J.C. Identification of two essential glutamic acid residues in glycogen synthase (2000), J. Biol. Chem., 275, 33614-33621.
[Crook 1995] Crook, E.D.; Zhou, J.; Daniels, M.; Neidigh, J.L.; McClain, D.A. Regulation of glycogen synthase by glucose, glucosamine, and glutamine:fructose-6-phosphate amidotransferase (1995), Diabetes, 44, 314-320.
[Jensen 2000] Jensen, T.C.; Crosson, S.M.; Kartha, P.M.; Brady, M.J. Specific desensitization of glycogen synthase activation by insulin in 3T3-L1 adipocytes. Connection between enzymatic activation and subcellular localization (2000), J. Biol. Chem., 275, 40148-40154.
[Jiao 1999] Jiao, Y.; Shashkina, E.; Shashkin, P.; Hansson, A.; Katz, A. Manganese sulfate-dependent glycosylation of endogenous glycoproteins in human skeletal muscle is catalyzed by a nonglucose 6-P-dependent glycogen synthase and not glycogenin (1999), Biochim. Biophys. Acta, 1427, 1-12.
[Lavoie 1999] Lavoie, L.; Band, C.J.; Kong, M.; Bergeron, J.J.; Posner, B.I. Regulation of glycogen synthase in rat hepatocytes. Evidence for multiple signaling pathways (1999), J. Biol. Chem., 274, 28279-28285.
[Nuttall 1993] Nuttall, F.Q.; Gannon, M.C. Allosteric regulation of glycogen synthase in liver. A physiological dilemma (1993), J. Biol. Chem., 268, 13286-13290.
[Ortmeyer 1997] Ortmeyer, H.K.; Bodkin, N.L.; Hansen, B.C. Insulin regulates liver glycogen synthase and glycogen phosphorylase activity reciprocally in rhesus monkeys (1997), Am. J. Physiol., 272, E133-138.
[Park 2000] Park, K.S.; Ciaraldi, T.P.; Carter, L.; Mudaliar, S.; Nikoulina, S.E.; Webster, N.J.G.; Henry, R.R. Induction of insulin resistance in human skeletal muscle cells by downregulation of glycogen synthase protein expression (2000), Metab. Clin. Exp., 49, 962-968.
[Parker 2003] Parker, G.J.; Lund, K.C.; Taylor, R.P.; McClain, D.A. Insulin resistance of glycogen synthase mediated by o-linked N-acetylglucosamine (2003), J. Biol. Chem., 278, 10022-10027.
[Pederson 2000] Pederson, B.A.; Cheng, C.; Wilson, W.A.; Roach, P.J. Regulation of glycogen synthase. Identification of residues involved in regulation by the allosteric ligand glucose-6-P and by phosphorylation (2000), J. Biol. Chem., 275, 27753-27761.
[Pugazhenthi 1995] Pugazhenthi, S.; Khandelwal, R.L. Regulation of glycogen synthase activation in isolated hepatocytes (1995), Mol. Cell. Biochem., 149-150, 95-101.
[Williamson 1996] Williamson, B.D.; Favis, R.; Brickey, D.A.; Rutherford, C.L. Isolation and characterization of glycogen synthase in Dictyostelium discoideum (1996), Dev. Genet., 19, 350-364.
[Haverstick 1980] Haverstick, D.M.; Gold, A.H. Comparative catalytic properties of liver glycogen synthases from adult and newborn rats (1980), J. Biol. Chem., 255, 1351-1357.
[Higuita 2004] Higuita, J.C.; Thelestam, M.; Katz, A. Glucose starvation results in UDP-glucose deficiency and inactivation of glycogen synthase (2004), Arch. Biochem. Biophys., 425, 242-248.
[Bacca 2005] Bacca, H.; Huvet, A.; Fabioux, C.; Daniel, J.Y.; Delaporte, M.; Pouvreau, S.; Van Wormhoudt, A.; Moal, J. Molecular cloning and seasonal expression of oyster glycogen phosphorylase and glycogen synthase genes (2005), Comp. Biochem. Physiol. B, 140B, 635-646.
[Han 2004] Han, S.I.; Studer, E.; Gupta, S.; Fang, Y.; Qiao, L.; Li, W.; Grant, S.; Hylemon, P.B.; Dent, P. Bile acids enhance the activity of the insulin receptor and glycogen synthase in primary rodent hepatocytes (2004), Hepatology, 39, 456-463.
[Zea 2003] Zea, C.J.; MacDonell, S.W.; Pohl, N.L. Discovery of the archaeal chemical link between glycogen (starch) synthase families using a new mass spectrometry assay (2003), J. Am. Chem. Soc., 125, 13666-13667.
[Christ-Roberts 2003] Christ-Roberts, C.Y.; Pratipanawatr, T.; Pratipanawatr, W.; Berria, R.; Belfort, R.; Mandarino, L.J. Increased insulin receptor signaling and glycogen synthase activity contribute to the synergistic effect of exercise on insulin action (2003), J. Appl. Physiol., 95, 2519-2529.
[Parker 2004] Parker, G.; Taylor, R.; Jones, D.; McClain, D. Hyperglycemia and inhibition of glycogen synthase in streptozotocin-treated mice. Role of O-linked N-acetylglucosamine (2004), J. Biol. Chem., 279, 20636-20642.
[Skurat 2004] Skurat, A.V.; Dietrich, A.D. Phosphorylation of Ser640 in muscle glycogen synthase by DYRK family protein kinases (2004), J. Biol. Chem., 279, 2490-2498.
[Ruzzin 2005] Ruzzin, J.; Jensen, J. Contraction activates glucose uptake and glycogen synthase normally in muscles from dexamethasone-treated rats (2005), Am. J. Physiol. Endocrinol. Metab., 289, E241-E250.
[Jensen 2006] Jensen, J.; Jebens, E.; Brennesvik, E.O.; Ruzzin, J.; Soos, M.A.; Engebretsen, E.M.; ORahilly, S.; Whitehead, J.P. Muscle glycogen inharmoniously regulates glycogen synthase activity, glucose uptake, and proximal insulin signaling (2006), Am. J. Physiol. Endocrinol. Metab., 290, E154-E162.
[Ortmeyer 2005] Ortmeyer, H.K.; Adall, Y.; Marciani, K.R.; Katsiaras, A.; Ryan, A.S.; Bodkin, N.L.; Hansen, B.C. Skeletal muscle glycogen synthase subcellular localization: effects of insulin and PPAR-alpha agonist (K-111) administration in rhesus monkeys (2005), Am. J. Physiol. Regul. Integr. Comp. Physiol., 288, R1509-R1517.
[Skurat 2006] Skurat, A.V.; Dietrich, A.D.; Roach, P.J. Interaction between glycogenin and glycogen synthase (2006), Arch. Biochem. Biophys., 456, 93-97.
[Fernandez-Novell 2007] Fernandez-Novell, J.M.; Rodriguez-Gil, J.E.; Barbera, A.; Guinovart, J.J. Lithium ions increase hepatic glycogen synthase stability through a proteasome-related mechanism (2007), Arch. Biochem. Biophys., 457, 29-34.
[Sacchetto 2007] Sacchetto, R.; Bovo, E.; Salviati, L.; Damiani, E.; Margreth, A. Glycogen synthase binds to sarcoplasmic reticulum and is phosphorylated by CaMKII in fast-twitch skeletal muscle (2007), Arch. Biochem. Biophys., 459, 115-121.
[Zea 2005] Zea, C.J.; Pohl, N.L. Unusual sugar nucleotide recognition elements of mesophilic vs. thermophilic glycogen synthases (2005), Biopolymers, 79, 106-113.
[Taylor 2006] Taylor, A.J.; Ye, J.M.; Schmitz-Peiffer, C. Inhibition of glycogen synthesis by increased lipid availability is associated with subcellular redistribution of glycogen synthase (2006), J. Endocrinol., 188, 11-23.
[Beckner 2005] Beckner, M.E.; Gobbel, G.T.; Abounader, R.; Burovic, F.; Agostino, N.R.; Laterra, J.; Pollack, I.F. Glycolytic glioma cells with active glycogen synthase are sensitive to PTEN and inhibitors of PI3K and gluconeogenesis (2005), Lab. Invest., 85, 1457-1470.
[Fang 2007] Fang, Y.; Studer, E.; Mitchell, C.; Grant, S.; Pandak, W.M.; Hylemon, P.B.; Dent, P. Conjugated bile acids regulate hepatocyte glycogen synthase activity in vitro and in vivo via Galphai signaling (2007), Mol. Pharmacol., 71, 1122-1128.
[Wu 2007] Wu, Y.; Wang, H.; Brautigan, D.L.; Liu, Z. Activation of glycogen synthase in myocardium induced by intermittent hypoxia is much lower in fasted than in fed rats (2007), Am. J. Physiol., 292, E469-E475.
[Kadotani 2007] Kadotani, A.; Fujimura, M.; Nakamura, T.; Ohyama, S.; Harada, N.; Maruki, H.; Tamai, Y.; Kanatani, A.; Eiki, J.; Nagata, Y. Metabolic impact of overexpression of liver glycogen synthase with serine-to-alanine substitutions in rat primary hepatocytes (2007), Arch. Biochem. Biophys., 466, 283-289.
[Wang 2008] Wang, H.M.; Mehta, S.; Bansode, R.; Huang, W.; Mehta, K.D. AICAR positively regulate glycogen synthase activity and LDL receptor expression through Raf-1/MEK/p42/44MAPK/p90RSK/GSK-3 signaling cascade (2008), Biochem. Pharmacol., 75, 457-467.
[Mandard 2007] Mandard, S.; Stienstra, R.; Escher, P.; Tan, N.S.; Kim, I.; Gonzalez, F.J.; Wahli, W.; Desvergne, B.; Mueller, M.; Kersten, S. Glycogen synthase 2 is a novel target gene of peroxisome proliferator-activated receptors (2007), Cell. Mol. Life Sci., 64, 1145-1157.
[Wilson 2007] Wilson, C.A.; Preller, A.; Valenzuela, M.A.; Ureta, T. Measurement of glycogen synthase activity in crude extracts by CE (2007), Electrophoresis, 28, 2888-2892.
[Plancke 2008] Plancke, C.; Colleoni, C.; Deschamps, P.; Dauvillee, D.; Nakamura, Y.; Haebel, S.; Ritte, G.; Steup, M.; Buleon, A.; Putaux, J.L.; Dupeyre, D.; dHulst, C.; Ral, J.P.; Loeffelhardt, W.; Ball, S.G. Pathway of cytosolic starch synthesis in the model glaucophyte Cyanophora paradoxa (2008), Eukaryot. Cell, 7, 247-257.
[Varma 2008a] Varma, S.; Shrivastav, A.; Changela, S.; Khandelwal, R.L. Long-term effects of rapamycin treatment on insulin mediated phosphorylation of Akt/PKB and glycogen synthase activity (2008), Exp. Cell Res., 314, 1281-1291.
[Varma 2008b] Varma, S.; Khandelwal, R.L. Overexpression of Akt1 upregulates glycogen synthase activity and phosphorylation of mTOR in IRS-1 knockdown HepG2 cells (2008), J. Cell. Biochem., 103, 1424-1437.
[Kumar 2008] Kumar, A.; Harris, T.E.; Keller, S.R.; Choi, K.M.; Magnuson, M.A.; Lawrence, J.C. Muscle-specific deletion of rictor impairs insulin-stimulated glucose transport and enhances Basal glycogen synthase activity (2008), Mol. Cell. Biol., 28, 61-70.
[Deschamps 2008] Deschamps, P.; Guillebeault, D.; Devassine, J.; Dauvillee, D.; Haebel, S.; Steup, M.; Buleon, A.; Putaux, J.L.; Slomianny, M.C.; Colleoni, C.; Devin, A.; Plancke, C.; Tomavo, S.; Derelle, E.; Moreau, H.; Ball, S. The heterotrophic dinoflagellate Crypthecodinium cohnii defines a model genetic system to investigate cytoplasmic starch synthesis (2008), Eukaryot. Cell, 7, 872-880.
[Freitas 2010] Freitas, F.Z.; de Paula, R.M.; Barbosa, L.C.; Terenzi, H.F.; Bertolini, M.C. cAMP signaling pathway controls glycogen metabolism in Neurospora crassa by regulating the glycogen synthase gene expression and phosphorylation (2010), Fungal Genet. Biol., 47, 43-52.
[Prats 2009] Prats, C.; Helge, J.W.; Nordby, P.; Qvortrup, K.; Ploug, T.; Dela, F.; Wojtaszewski, J.F. Dual regulation of muscle glycogen synthase during exercise by activation and compartmentalization (2009), J. Biol. Chem., 284, 15692-15700.
[Ros 2009] Ros, S.; Garcia-Rocha, M.; Dominguez, J.; Ferrer, J.C.; Guinovart, J.J. Control of liver glycogen synthase activity and intracellular distribution by phosphorylation (2009), J. Biol. Chem., 284, 6370-6378.
[Jensen 2011] Jensen, J.; Ruge, T.; Lai, Y.C.; Svensson, M.K.; Eriksson, J.W. Effects of adrenaline on whole-body glucose metabolism and insulin-mediated regulation of glycogen synthase and PKB phosphorylation in human skeletal muscle (2011), Metab. Clin. Exp., 60, 215-226.
[Tang 2012] Tang, B.; Xu, Q.; Zou, Q.; Fang, Q.; Wang, S.; Ye, G. Sequencing and characterization of glycogen synthase and glycogen phosphorylase genes from Spodoptera exigua and analysis of their function in starvation and excessive sugar intake (2012), Arch. Insect Biochem. Physiol., 80, 42-62.
[Wang 2012] Wang, L.; Xiong, Y.; Zuo, B.; Lei, M.; Ren, Z.; Xu, D. Molecular and functional characterization of glycogen synthase in the porcine satellite cells under insulin treatment (2012), Mol. Cell. Biochem., 360, 169-180.
[Baskaran 2010] Baskaran, S.; Roach, P.J.; DePaoli-Roach, A.A.; Hurley, T.D. Structural basis for glucose-6-phosphate activation of glycogen synthase (2010), Proc. Natl. Acad. Sci. USA, 107, 17563-17568.
[Wilson 2017] Wilson, W.A.; Pradhan, P.; Madhan, N.; Gist, G.C.; Brittingham, A. Glycogen synthase from the parabasalian parasite Trichomonas vaginalis An unusual member of the starch/glycogen synthase family (2017), Biochimie, 138, 90-101 .
[Li 2017] Li, R.; Zhu, L.N.; Ren, L.Q.; Weng, J.Y.; Sun, J.S. Molecular cloning and characterization of glycogen synthase in Eriocheir sinensis (2017), Comp. Biochem. Physiol. B, 214, 47-56 .